Automatic matches of the figure's words to Homo sapiens gene names (unchecked): TRH, P2RY6, P2RY2, GJB2, GJA3, NKX3-2, FGF9, ATG7, SLC9A8, HPD, B3GNT4, ATG16L2, JAM2, SELE, VWC2L, MERTK, ITCH, APP, HELLS, GABPA, METTL18, GABRG3, ASB7, DGKZ, PSMD9, LRRC43, LATS2, MPHOSPH8

Caption: Gene ontology (GO) and KEGG pathway enrichment analysis for Indian sheep breeds: Changthangi (CHA), Deccani (IDC), and Indian Garole (GAR)
Paper: Comparative genomic insights into adaptation, selection signatures, and population dynamics in indigenous Indian sheep and foreign breeds. Malarmathi Muthusamy, et al. Front Genet. 2025;16(NA). PMC12408274, F6
Pathway figure: Comparative genomic insights into adaptation, selection signatures, and population dynamics in indigenous Indian sheep and foreign breeds
